AKR1B10 (Homo sapiens): relations recorded in KEGG
Pathway Commons derived these pairs by rule from the database's reactions. Any PMIDs belong to those reactions, and may not test the pair.

AKR1B10 catalyses a step that follows the step catalysed by ACAA1; ACOT4; AWAT2; CHAT; CPT1A; CPT1B; CPT1C; CPT2; DLAT; ELOVL6; GCAT; GNPAT; GNPNAT1; LPCAT3; LPGAT1; MBOAT1; MBOAT7; SOAT1; TAFAZZIN.
AKR1B10 catalyses a step that precedes the step catalysed by AASDHPPT; ACAA1; ACOT12; AWAT2; CHAT; CPT1A; CPT1B; CPT1C; CPT2; DLAT; ELOVL6; GCAT; GNPNAT1; SOAT1.